TGR5-mediated cell signaling pathways in different liver cell types
TGR5 Signaling in Hepatic Metabolic Health. Marlena M. Holter, et al. Nutrients. 2020 Sep;12(9):2598. PMC7551395, F1

TGR5-mediated cell signaling pathways in different liver cell types. TGR5 activation leads to increased intracellular cAMP levels, followed by activation of PKA, ultimately leading to altered gene expression [,], resulting in relaxation of gallbladder smooth muscle cells and increased gallbladder filling. TGR5 signaling in Kupffer cells decreases LPS-induced cytokine production via a cAMP-dependent pathway [] and antagonizes NF-κB, both resulting in a decreased hepatic inflammatory response [,]. TGR5 signaling in non-ciliated cholangiocytes inhibits ERK1/2 signaling, resulting in increased proliferation; whereas in ciliated cholangiocytes, TGR5 signaling increases ERK1/2 activity to decrease proliferation []. TGR5 signaling in liver sinusoidal endothelial cells enhances AKT phosphorylation and increases vasodilation [,].

Possible Homo sapiens genes, matched automatically to the figure's text: GPBAR1, NFKB1, NFKB2, REL, RELA, RELB, MAPK3, MAPK1, PRKACG, PRKAR1A, PRKAR2A, PRKAR2B, PRKACA, PRKACB, PRKAR1B
